Methanamine (cpd00187) in ModelSEED biochemistry

formula CH6N, charge 1, mass 32.0; SMILES C[NH3+]; InChIKey BAVYZALUXZFZLV-UHFFFAOYSA-O

Synonyms: MMA; Methylamine; NH2-; aminomethane; methanaminium; methanaminium cation; methylamine; methylaminium cation

KEGG C00218; MetaCyc METHYLAMINE; ChEBI 59338; BiGG mma

Formed in:
- H2O + NADP + N-Methyl-L-alanine <=> NADPH + Pyruvate + H+ + Methanamine (rxn01158, EC 1.4.1.17)
- H2O + N-Methyl-2-oxoglutaramate <=> 2-Oxoglutarate + Methanamine (rxn01161, EC 3.5.1.36)
- H2O + Methylguanidine => Urea + Methanamine (rxn01162, EC 3.5.3.16)
- H2O + O2 + L-Adrenaline => H2O2 + Methanamine + 3,4-Dihydroxymandelaldehyde (rxn02087, EC 1.4.3.4)
- 1-(4-Hydroxyphenyl)-2-(methylamino)ethanol => Methanamine + 4-Hydroxyphenylacetaldehyde (rxn02412, EC 4.2.1.88)
- H2O + N-Methylhexanamide <=> Methanamine + Hexanoate (rxn02584, EC 3.5.1.39)
- H2O + O2 + L-Metanephrine => H2O2 + Methanamine + 3-Methoxy-4-hydroxyphenylglycolaldehyde (rxn03346, EC 1.4.3.4)
- H2O + O2 + Sarcosine => H2O2 + Glyoxalate + Methanamine (rxn04093, EC 1.4.3.19)
- H+ [outside] + Methanamine [outside] <=> H+ [inside] + Methanamine [inside] (rxn05704)
- H2O + (CH3)2NH + Electron-transferring flavoprotein <=> Formaldehyde + Methanamine + Reduced electron-transferring flavoprotein (rxn06020, EC 1.5.8.1)
- H2O + O2 + Demethylcitalopram => H2O2 + Methanamine + Citalopram aldehyde (rxn12039, EC 1.4.3.4)
- (-)-Sympatol => Methanamine + 4-Hydroxyphenylacetaldehyde (rxn15403, EC 4.2.1.88)
- 2 H2O + 6-Hydroxypseudooxynicotine => 5 H+ + Methanamine + 6-Hydroxy-3-succinoylpyridine (rxn16313)
- (CH3)2NH + CoM <=> Methanamine + Methyl CoM (rxn16845, EC 2.1.1.249)
- H2O + (CH3)2NH + ETF-Oxidized <=> Formaldehyde + Methanamine + ETF-Reduced (rxn17252, EC 1.5.8.1)
- NADPH + O2 + H+ + (CH3)2NH => H2O + NADP + Formaldehyde + Methanamine (rxn23235, EC 1.14.13.-, 1.14.13.238)
- H2O + 4-Methylaminobutyrate => 2 H+ + Methanamine + 4-Oxobutanoate (rxn23354, EC 3.5.1.-)
- 2 H2O + O2 + 1-butanone, 4-(methylamino)-1-(3-pyridinyl)- => H2O2 + 3 H+ + Methanamine + 3-Succinoylpyridine (rxn23372, EC 1.3.99.-)
- H2O + O2 + 1-butanone, 4-(methylamino)-1-(3-pyridinyl)- => H2O2 + Methanamine + 4-Oxo-1-(3-pyridyl)-1-butanone (rxn23373, EC 1.4.3.-, 1.4.3.24)
- H+ + (CH3)2NH + MtbC-Proteins <=> Methanamine + Methylated-MtbC-Proteins (rxn24610, EC 2.1.1.249)
- Methanamine [inside] <=> Methanamine [outside] (rxn31759)
- H2O + (CH3)2NH + Oxidized-Flavoproteins <=> Formaldehyde + 2 H+ + Methanamine + Reduced electron-transferring flavoprotein (rxn33159, EC 1.5.8.1)
- H2O + NADP + N-methyl-beta-alanine <=> NADPH + Pyruvate + H+ + Methanamine (rxn33408, EC 1.4.1.17)
- H+ + (CH3)2NH + Corrinoid <=> Methanamine + Methylcorrinoid (rxn39969)
- H2O + O2 + 4-Methylaminobutyrate => H2O2 + Methanamine + 4-Oxobutanoate (rxn40005, EC 1.5.3.21)
- Phosphate + H+ + Sarcosine + Donor-H2 <=> H2O + Methanamine + Acetylphosphate + Acceptor (rxn41174, EC 1.4.4.-)
- H2O + O2 + 6-Hydroxypseudooxynicotine => H2O2 + Methanamine + 4-(6-hydroxy-pyridin-3-yl)-4-oxobutanal (rxn41818, EC 1.4.3.M1)
- H+ + (CH3)2NH + MtbC-Proteins <=> Methanamine (rxn43513, EC 2.1.1.249)
- H2O + H+ + (CH3)2NH + oxidized [electron-transfer flavoprotein] <=> Formaldehyde + Methanamine + Reduced electron-transferring flavoprotein (rxn48604)
- H2O + H+ + N(6)-methyl-AMP <=> IMP + Methanamine (rxn49025)
- H2O + Ngamma-Monomethyl-L-arginine => Methanamine + Citrulline (rxn49669)
- H+ + (CH3)2NH + Co(I)-[dimethylamine-specific corrinoid protein] <=> Methanamine + methyl-Co(III)-[dimethylamine-specific corrinoid protein] (rxn51336)
- 2 H2O + H+ + (E)-2-((N-methylformamido) methylene)succinate => CO2 + Formate + Methanamine + 4-Oxobutanoate (rxn54204)
- H2O + H+ + an N-methyl carbamate ester <=> CO2 + Methanamine + Alcohols (rxn57101)
- H2O + 6-Hydroxypseudooxynicotine + ETF-Oxidized <=> Methanamine + ETF-Reduced + 4-(6-hydroxy-pyridin-3-yl)-4-oxobutanal (rxn57178)
- H2O + H+ + Carbaryl => CO2 + Methanamine + 1-Naphthol (rxn57199)
- H2O + H+ + Oxamyl => CO2 + Methanamine + (2Z)-2-(hydroxyimino)-N,N-dimethyl-2-(methylsulfanyl)acetamide (rxn58545)
- H2O + H+ + Isoprocarb => CO2 + Methanamine + 1-hydroxy-2-isopropylbenzene (rxn58916)
- H2O + H+ + Carbofuran => CO2 + Methanamine + carbofuran phenol (rxn59060)
- H2O + H+ + Aprocarb => CO2 + Methanamine + 2-isopropoxyphenol (rxn59897)
- H2O + H+ + methyl isocyanate => CO2 + Methanamine (rxn59967)
- H2O + H+ + Aldicarb => CO2 + Methanamine + aldicarb oxime (rxn60670)
Consumed in:
- H2O + Methanamine <=> NH3 + Formaldehyde + 2 H+ (rxn00431, EC 1.4.99.3)
- ATP + L-Glutamate + Methanamine <=> ADP + Phosphate + H+ + N5-Methyl-L-glutamine (rxn01159, EC 6.3.4.12)
- L-Glutamate + Methanamine <=> NH3 + N-Methyl-L-glutamate (rxn01160, EC 2.1.1.21)
- H2O + O2 + Methanamine => NH3 + H2O2 + Formaldehyde (rxn04140, EC 1.4.3.21)
- Methanamine + Acetylphosphate + trdox <=> Phosphate + Sarcosine + trdrd (rxn07208, EC 1.21.4.3)
- H2O + Methanamine + Acetylphosphate + trdox <=> Phosphate + H+ + Sarcosine + trdrd (rxn11677, EC 1.21.4.3)
- H2O + Methanamine + A <=> NH3 + Formaldehyde + AH2 (rxn13964, EC 1.4.9.1)
- Methanamine + CoM <=> NH3 + Methyl CoM (rxn16844, EC 2.1.1.248)
- H2O + Methanamine + Acetylphosphate + Ox-Thioredoxin <=> Phosphate + H+ + Sarcosine + Red-Thioredoxin (rxn17219, EC 1.21.4.3)
- H2O + Methanamine + Oxidized-Amicyanins <=> NH3 + Formaldehyde + 2 H+ + Reduced-Amicyanins (rxn23809, EC 1.4.9.1)
- H2O + Methanamine + Acetylphosphate => Phosphate + 3 H+ + Sarcosine (rxn24277, EC 1.4.4.-)
- H+ + Methanamine + MtmC-Proteins <=> NH3 + Methylated-MtmC-Proteins (rxn24608, EC 2.1.1.248)
- H2O + Methanamine + 2 Amicyanin <=> NH3 + Formaldehyde + 2 H+ + 2 Reduced amicyanin (rxn39269)
- H+ + Methanamine + Corrinoid <=> NH3 + Methylcorrinoid (rxn39968)
- Methanamine + 4-Hydroxyphenylacetaldehyde => H2O + 4-[(2Z)-2-(methylimino)ethyl]phenol (rxn43180)
- H+ + Methanamine + MtmC-Proteins <=> NH3 (rxn44637, EC 2.1.1.248)
- H2O + Methanamine + 2 Oxidized-Amicyanins <=> NH3 + Formaldehyde + 2 H+ + 2 Reduced-Amicyanins (rxn45002, EC 1.4.9.1)
- Formaldehyde + Methanamine + NO => H2O + Dimethylnitrosamine (rxn47276)
- H2O + Methanamine + Acetylphosphate + trdox <=> Phosphate + H+ + Sarcosine + thioredoxin-dithiol (rxn48788)
- H+ + Methanamine + Co(I)-[methylamine-specific corrinoid protein] <=> NH3 + methyl-Co(III)-[methylamine-specific corrinoid protein] (rxn49739)
- Methanamine + 1-hydroxy-1-phenylpropan-2-one => H2O + H+ + (R)-2-Methylimino-1-phenylpropan-1-ol (rxn60327)